Relations of Homo sapiens LINC03103 in Comparative Toxicogenomics Database, through Pathway Commons

LINC03103 is affected by butanal [PMID 26079696]; fulvestrant [PMID 31601247].